11-hydroxyferruginol,[reduced NADPH---hemoprotein reductase]:oxygen oxidoreductase (11-hydroxysugiol forming)
KEGG reaction R11990

Equation:
11-Hydroxyferruginol + 2 [Reduced NADPH---hemoprotein reductase] + 2 Oxygen <=> 11-Hydroxysugiol + 2 [Oxidized NADPH---hemoprotein reductase] + 3 H2O

Compounds:
  H2O (C00001, H2O)
  Oxygen (C00007, O2)
  [Reduced NADPH---hemoprotein reductase] (C03024)
  [Oxidized NADPH---hemoprotein reductase] (C03161)
  11-Hydroxyferruginol (C21796, C20H30O2)
  11-Hydroxysugiol (C21823, C20H28O3)

Substrate-product pairs:
  11-Hydroxyferruginol / 11-Hydroxysugiol (RC03512)

Pathways:
  Diterpenoid biosynthesis (map00904)
  Biosynthesis of secondary metabolites (map01110)

Enzymes:
  sugiol synthase (EC 1.14.14.65)

Orthologs:
  ferruginol monooxygenase / sugiol synthase (CYP76AH3, K22635)

Cross-references:
  RHEA: 55463
